MNXR151659: Chlorophyllide a demetalase

Reaction: Mg(2+) (MNXM653) + Pheophorbide a (MNXM741384) = Chlorophyllide a (MNXM735405)
Not balanced or not checked.

The same reaction in each source database:
- BiGG CHLDADMT (Chlorophyllide a demetalase): Magnesium + Pheophorbide a = Chlorophyllide a
